Pathway figure: Molecular and cellular mechanisms involved in magnesium-enhanced bone formation and bone fracture healing
Paper: Magnesium-based implants: Beyond fixators. Xiaodan Chen. J Orthop Translat. 2017 Jul;10:1-4. PMC5822966, F1
Possible Homo sapiens genes, matched automatically to the figure's text: CREM, CREB3L2, CREB3L3, ATF2, CREB3L1, CREB5, CREB3, CREB1, TRPM7, MUC7, CREB3L4, ATF1, BGLAP, S100A12, SP7

Caption: Molecular and cellular mechanisms involved in magnesium-enhanced bone formation and bone fracture healing. Mg2+ releasing from the implant is diffused into the periosteal region and transported into the sensory neurons by magnesium transporter 1 (MAGT1) and transient receptor potential cation channel subfamily M member 7 (TRPM7). Elevation of intracellular Mg2+ further leads to increased accumulation and transportation of CGRP+ synaptic vesicles in the nerve ending. Higher extracellular CGRP binds to CGRP receptor expressed on the surface of periosteum-derived stem cells (PDSCs), which activates the phosphorylation of cAMP response element binding protein (CREB) in the nuclei of PDSCs. The activation of CREB specifically targets Osterix, a known important transcriptional factor for the osteogenic differentiation of stem cells, following with higher osteocalcin (OCN) and alkaline phosphatase (ALP). Through connecting these aforementioned signalling pathway elements, PDSCs are promoted to differentiate toward osteoblastic lineage, presenting with significantly more new bone formation in the periosteal region.
